Organism: Homo sapiens

Regulation collected from pathway and interaction resources:
- RTN4 (Reticulon-4) acts on [this gene product] [Baccin2019, CellTalkDB, EMBRACE, Fantom5, STRING, connectomeDB2020, iTALK; PMID 22133682, 32196115]
- ADGRB1 (Adhesion G protein-coupled receptor B1) acts on [this gene product] [connectomeDB2020; PMID 30477585]
- OMG (Oligodendrocyte-myelin glycoprotein) acts on [this gene product] [CellTalkDB, Cellinker, Fantom5, HPRD, Ramilowski2015, connectomeDB2020, iTALK; PMID 12068310]
- AR (Androgen receptor) regulates transcription of [this gene product] [HTRIdb; PMID 20610535]
- E2F4 (Transcription factor E2F4) regulates transcription of [this gene product] [HTRIdb; PMID 17531812]

Intercellular roles and location: adhesion, cell adhesion, cell surface, intracellular, ligand, plasma membrane, receptor, transmembrane

Target: RTN4RL1
Identifier: Q86UN2
Protein name: Reticulon-4 receptor-like 1